Organism: Homo sapiens
Source: PhosphoSitePlus regulatory sites

Modified sites with a known effect (2):
- T101 phosphorylation: QGLPPGTtPQRLEQH | function: molecular association, regulation; intracellular localization | process: transcription, altered; cell growth, altered | protein binding: POLR2A (induced) | note: PARP10 T101 phosphorylation is associated with actively growing cells. | PMID 16455663
- T601 phosphorylation: EVRELLAtLEGLDLD | function: enzymatic activity, inhibited | process: carcinogenesis, induced; cell growth, induced | note: Induce HCC cell proliferation | PMID 32060423

Protein: PARP10 (poly(ADP-ribose) polymerase family member 10)
Protein type: EC 2.4.2.30; Nucleolus; Transferase
UniProt: Q53GL7
